Data on one enzyme class from the literature (BRENDA) (part 5 of 5)

Subunits:
- LSD1 is a multidomain protein; Homo sapiens [Forneris 2009]
- LSD1 three-dimensional structure modelling on the basis of the human crystal structure as a template, overview; Arabidopsis thaliana [Spedaletti 2008]
- from N- to C-terminus, KDM1A is composed of an unstructured region that contains the nuclear localization signal and three structured domains: a SWI3p, Rsc8p, and Moira (SWIRM) domain, an amine oxidase domain (AOD), and an unprecedented intervening domain within the AOD colloquially known as the tower. The tower domain of KDM1A is composed of two antiparallel alpha-helices (termed TalphaA and TbetaB) that form a coiled coil and extend approximately 100 A from the amine oxidase domain (AOD); Homo sapiens [Burg 2016]
- monomer (1 * 95059, LSD1 without N-terminal methionine, mass spectrometry); Homo sapiens [Luka 2011a, Luka 2011b]

Molecular weight:
- 100000 Da (about, recombinant enzyme, gel filtration); Homo sapiens [Luka 2011a, Luka 2011b]
- 95059 Da (1 * 95059, LSD1 without N-terminal methionine, mass spectrometry); Homo sapiens [Luka 2011a]

pH optimum:
- 7.2-7.5 (assay at); Homo sapiens [Luka 2011a, Luka 2011b]
- 7.5 (assay at); Homo sapiens [Burg 2016, Amano 2017, Gaweska 2009]
- 8; Arabidopsis thaliana [Spedaletti 2008]
- 8 (assay at); Mus musculus [Karytinos 2009]
- 8.5 (assay at); Homo sapiens [Sharma 2010, Huang 2007]

pH range:
- 6-9; Arabidopsis thaliana [Spedaletti 2008]

Temperature optimum:
- 22 °C (assay at room temperature); Arabidopsis thaliana, Homo sapiens [Spedaletti 2008, Luka 2011a, Luka 2011b]
- 25 °C (assay at); Mus musculus, Homo sapiens [Karytinos 2009, Sharma 2010, Burg 2016, Amano 2017, Gaweska 2009, Culhane 2006]
- 37 °C (assay at); Homo sapiens [Huang 2007]

Crystal structure:
- crystal structure determination of LSD1/CoREST complex bound to histone H3 peptides, and of LSD1 complexed with a suicide inhibitor consisting of a 21-residue histone H3 peptide in which K4 is modified by an N-methylpropargyl group; Homo sapiens [Marmorstein 2009]
- enzyme complex LSD1-CoREST crystal structure in complex with a histone H3 peptide, overview; Homo sapiens [Forneris 2009]
- in complex with inhibitor tranylcypromine, diffraction to 2.25 A. In the inhibitor-free structure, a water molecule forms a hydrogen bond with the flavin N(5) atom and Lys661. The LSD1-tranylcypromine complex is not completely composed of the five-membered adduct, but partially contains an intermediate; Homo sapiens [Mimasu 2008a]
- modeling of the complex composed of LSD1, cofactor CoREST, and histone substrate; Homo sapiens [Kong 2011]
- molecular docking of inhibitor 3-[(E)-2-[2-(5-fluoro-2-hydroxyphenyl)pyridin-4-yl]ethenyl]N'-hydroxybenzene-1-carboximidamide. Compound can be well docked into the FAD binding site of LSD1; Homo sapiens [Duan 2018]
- molecular docking of inhibitors; Homo sapiens [Schulz-Fincke 2018]
- purified recombinant truncated enzyme LSD1 comprising residues 172-833 in complex with recombinant human CoREST residues 308-440, and peptide inhibitors 9, N2-L-seryl-L-arginyl-L-threonyl-L-methionyl-L-glutaminyl-L-threonyl-L-alanyl-L-arginyl-L-lysyl-L-seryl-L-threonylglycylglycyl-L-lysyl-L-alanyl-L-prolyl-L-arginyl-L-lysyl-L-glutaminyl-L-leucyl-(N6-(L-seryl))-L-lysine-amide, and L-homoseryseryl-L-arginyl-L-threonyl-L-methionyl-L-glutaminyl-L-threonyl-L-alanyl-L-arginyl-L-lysyl-L-seryl-L-threonylglycylglycyl-L-lysyl-L-alanyl-L-prolyl-L-arginyl-L-lysyl-L-glutaminyl-L-leucyl-(N6-(L-homoseryl))-L-lysine, by hanging drop vapor diffusion method, mixing of 0.001 ml of 9 mg/m protein solution with 0.001 ml of reservoir solution containing 100 mM N-(carbamoylmethyl)iminodiacetic acid, pH 5.5, and 1.18-1.28M potassium sodium tartrate tetrahydrate, 20°C, crystals are soaked in a solution containing 100 mM N-(carbamoylmethyl) iminodiacetic acid buffer, pH 5.5, with 1.14 M potassium sodium tartrate tetrahydrate, 10% glycerol, and 2 mM LSD1 inhibitor peptide L-seryl-L-arginyl-L-threonyl-L-methionyl-L-glutaminyl-L-threonyl-L-alanyl-L-arginyl-L-lysyl-L-seryl-L-threonylglycylglycyl-L-lysyl-L-alanyl-L-prolyl-L-arginyl-L-lysyl-L-glutaminyl-L-leucine, 11 or 13 for 2 h, X-ray diffraction structure determination and analysis at 2.53-2.69 A resolution; Homo sapiens [Amano 2017]
- purified recombinant truncated enzyme LSD1 comprising residues 172-833 in complex with recombinant human CoREST residues 308-440, and peptide inhibitors L-seryl-L-arginyl-L-threonyl-L-methionyl-L-glutaminyl-L-threonyl-L-alanyl-L-arginyl-L-lysyl-L-seryl-L-threonylglycylglycyl-L-lysyl-L-alanyl-L-prolyl-L-arginyl-L-lysyl-L-glutaminyl-L-leucine, N2-L-seryl-L-arginyl-L-threonyl-L-methionyl-L-glutaminyl-L-threonyl-L-alanyl-L-arginyl-L-lysyl-L-seryl-L-threonylglycylglycyl-L-lysyl-L-alanyl-L-prolyl-L-arginyl-L-lysyl-L-glutaminyl-L-leucyl-(N6-(L-seryl))-L-lysine-amide, and L-homoseryseryl-L-arginyl-L-threonyl-L-methionyl-L-glutaminyl-L-threonyl-L-alanyl-L-arginyl-L-lysyl-L-seryl-L-threonylglycylglycyl-L-lysyl-L-alanyl-L-prolyl-L-arginyl-L-lysyl-L-glutaminyl-L-leucyl-(N6-(L-homoseryl))-L-lysine, by hanging drop vapor diffusion method, mixing of 0.001 ml of 9 mg/ml protein solution with 0.001 ml of reservoir solution containing 100 mM N-(carbamoylmethyl)iminodiacetic acid, pH 5.5, and 1.18-1.28M potassium sodium tartrate tetrahydrate, 20°C, crystals are soaked in a solution containing 100 mM N-(carbamoylmethyl) iminodiacetic acid buffer, pH 5.5, with 1.14 M potassium sodium tartrate tetrahydrate, 10% glycerol, and 2 mM LSD1 inhibitor peptide for 2 h, X-ray diffraction structure determination and analysis at 2.53-2.69 A resolution; Homo sapiens [Amano 2017]
- recombinant enzyme, hanging-drop vapor diffusion method, 2.8 A-resolution crystal structure; Homo sapiens [Chen 2006]
- recombinant GST-tagged enzyme fragment in complex with inhibitor tranylcypromine, X-ray diffraction structure determination and analysis at 2.25 A resolution; Homo sapiens [Mimasu 2008b]

Cloning:
- coexpression of HA-tagged SALL4 and FLAG-tagged LSD1 in HEK-293 cells, coexpression of LSD1 and SALL4 proteins in mouse bone marrow hematopoietic stem and progenitor cells; Mus musculus [Liu 2013]
- determination of expression of Aof1 wild-type and hetero- or homozygous mutants during development. Functional expression of Flag-tagged wild-type KDM1B and mutant KDM1B in nuclei of HEK 293T cells and NIH 3T3 cells; Mus musculus [Ciccone 2009]
- expression of His6-tagged LSD1 in Escherichia coli strain BL21(DE3); Homo sapiens [Sharma 2010]
- fragment consisting of residues 172-833, expression as glutathione S-transferase fusion protein in Escherichia coli; Homo sapiens [Mimasu 2008a]
- gene KDM1A, codon optimized, recombinant expression of the enzyme LSD1, residues 151-852, in Escherichia coli; Homo sapiens [Burg 2016]
- gene KDM1A, quantitative real-time PCR enzyme expression analysis; Mus musculus [Popova 2016]
- gene KDM1A, recombinant expression of FLAG-tagged wild-type and mutant enzymes in Escherichia coli strain BL21, recombinant expression of FLAG-tagged wild-type enzyme in Spodoptera frugiperda SF21 cells via baculovrial expression system. Ectopic expression of the LSD1 enzymatically dead mutant K661A; Homo sapiens [Lee 2006b]
- gene KDM1A, recombinant expression of full-length His6-tagged human LSD1 from pET15b bacterial expression vector in Escherichia coli strain BL21(DE3); Homo sapiens [Huang 2007]
- gene KDM1A, recombinant expression of N-terminally His-tagged full-length LSD1 protein and deletion mutant DELTA184 LSD1lacking the N-terminal 184 amino acid residues; Homo sapiens [Huang 2009b]
- gene lid, sequence comparisons, transient recombinant overexpression of FLAG-tagged enzyme in S2 cells; Drosophila melanogaster [Lloret-Llinares 2008]
- gene lsd1, real-time reverse transcription-PCR expression enzyme analysis; Homo sapiens [Schulte 2009]
- gene lsd1, recombinant expression of GST-tagged enzyme fragment consisting of residues 172-833 in Escherichia coli; Homo sapiens [Mimasu 2008b]
- LSD1 DNA and amino acid sequence determination and analysis, comparisons with other LSD isozymes of Arabidopsis thaliana and the human enzyme, recombinant His-tagged LSD1 expression in Escherichia coli; Arabidopsis thaliana [Spedaletti 2008]
- LSD1 genome-wide mapping and expression analysis, LSD1 genomic regions overlap H3K4me2 regions, transcriptional corepressor LSD1 is enriched at the promoter regions of highly expressed genes in ES cells; Mus musculus [Nair 2012]
- LSD1 overexpression in HCT cells; Homo sapiens [Chau 2008]
- LSD2, DNA and amino acid sequence determination and analysis, expression of the His6-tagged wild-type enzyme and two truncated mutants in Escherichia coli strain BL21(DE3); Mus musculus [Karytinos 2009]
- overexpression of Flag-tagged p53 or LSD1 in U2OS cells; Mus musculus [Tsai 2008]
- recombinant expression of N-terminally His-tagged enzyme in Escherichia coli BL21(DE3), recombinant expression of N-terminally truncated GST-tagged LSD1; Homo sapiens [Luka 2011b]
- two LSD1 truncated forms, lacking the first 157 and 184 amino acids, respectively, expression in Escherichia coli; Homo sapiens [Forneris 2005a]

Purification:
- LSD1 in the histone demethylase complex also containing CoREST, HDAC1, and HDAC2; Mus musculus [Hu 2009]
- recombinant; Homo sapiens [Chen 2006]
- recombinant FLAG-tagged wild-type and mutant enzymes from Escherichia coli strain BL21 by M2 affinity chromatography, recombinant FLAG-tagged wild-type enzyme from insect Sf21 cells by M2 affinity chromatography; Homo sapiens [Lee 2006b]
- recombinant Flag-tagged wild-type KDM1B and mutant KDM1B from HEK 293T cells to near homogeneity; Mus musculus [Ciccone 2009]
- recombinant full-length His6-tagged LSD1 from Escherichia coli strain BL21(DE3) by nickel affinity chromatography and dialysis; Homo sapiens [Huang 2007]
- recombinant His-tagged LSD1 from Escherichia coli by nickel and heparin affinity chromatography; Arabidopsis thaliana [Spedaletti 2008]
- recombinant His6-tagged wild-type LSD2 and truncated mutants from Escherichia coli strain BL21(DE3) by nickel affinity and anion exchange chromatography, followed by ultra- and gel filtration; Mus musculus [Karytinos 2009]
- recombinant N-terminally His-tagged enzyme by nickel affinity chromatography from Escherichia coli BL21(DE3), or by ammonium sulfate fractionation and anion exchange chromatography, recombinant N-terminally truncated GST-tagged LSD1 by glutathione affinity chromatography; Homo sapiens [Luka 2011a, Luka 2011b]
- two LSD1 truncated forms, lacking the first 157 and 184 amino acids, respectively; Homo sapiens [Forneris 2005a]

Application:
- LSD1 is a rational target for inducing the reexpression of aberrantly silenced genes; Homo sapiens [Huang 2009b]
- diagnostics (dimethylation of histone H3 at lysine 4 in combination with trimethylation of histone H3 at lysine 4 is associated with an activated transcriptional state. An increase of H3K4diMe in neoplastic tissues is predictive of clinical outcome. In particular, tumor recurrence occurs earlier in low-grade prostate carcinoma patients with low H3K4diMe, independently of other clinical and pathologic parameters. Similarly, in large cell and squamous cell carcinomas, low H3K4diMe expression correlates with short survival); Homo sapiens [Magerl 2009]
- drug development (potential pharmacological value of LSD1 as a drug target originating from it being a flavin-dependent demethylase, rather than an iron-dependent enzyme of the Jumonji class); Homo sapiens [Forneris 2008]

Enzyme: EC 1.14.99.66: [histone H3]-N6,N6-dimethyl-L-lysine4 FAD-dependent demethylase.
Names used:
- LSD1 is a flavin-dependent amine axidase; Drosophila melanogaster, Homo sapiens, Arabidopsis thaliana, Caenorhabditis elegans [Forneris 2009]
- cf. [histone-H3]-lysine-9-demethylase; Mus musculus [Popova 2016]
- see also EC 1.14.11.65; Homo sapiens [Liu 2017, Gaweska 2009, Zhu 2008, Huang 2007]
- see also for EC 1.14.11.65; Homo sapiens, Mus musculus [Janzer 2012, Luka 2011b, Brasacchio 2009, Liang 2009]
- the enzyme belongs to the flavin-dependent amine oxidases; Drosophila melanogaster, Homo sapiens [Forneris 2008]
- amine oxidase flavin-containing domain 1; Mus musculus [Ciccone 2009]
- amine-oxidase flavin-containing domain 1; Mus musculus [Karytinos 2009]
- AOF1; Mus musculus [Karytinos 2009, Ciccone 2009, Gupta 2012]
- AOF2; Mus musculus [Popova 2016]
- BHC110; Homo sapiens [Marmorstein 2009, Culhane 2006, Lee 2006b]
- BHC110/LSD1; Mus musculus [Lee 2006a]
- CG9088; Drosophila melanogaster [Lan 2008]
- demethylase LSD1; Homo sapiens [Magerl 2009]
- dJARID1/Lid; Drosophila melanogaster [Lloret-Llinares 2008]
- H3K4 demethylase; Drosophila melanogaster, Homo sapiens [Forneris 2008]
- H3K4me2 demethylase; Caenorhabditis elegans [Katz 2009]
- H3K4me2/1 histone demethylase; Mus musculus [Popova 2016]
- histone demethylase; Drosophila melanogaster, Homo sapiens, Arabidopsis thaliana, Caenorhabditis elegans, Mus musculus [Forneris 2009, Chau 2008, Yokoyama 2008, Luka 2011a, Liu 2013, Mosammaparast 2013, Nair 2012]
- histone H3 K4 demethylase; Homo sapiens [Chau 2008]
- histone H3 lysine 4 demethylase; Mus musculus [Ciccone 2009]
- histone H3K4 demethylase; Mus musculus [Ciccone 2009, Gupta 2012]
- histone lysine-specific demethylase 1; Homo sapiens [Chen 2006]
- Jarid1; Drosophila melanogaster [Lloret-Llinares 2008]
- KDM1; Homo sapiens, Drosophila melanogaster, Caenorhabditis elegans [Yokoyama 2008, Marmorstein 2009, Lan 2008]
- KDM1A; Homo sapiens, Mus musculus [Burg 2016, Amano 2017, Liu 2017, Vyas 2017, Popova 2016, Marmorstein 2009, Huang 2009b, Lan 2008, Schulz-Fincke 2018, Forneris 2005b, Culhane 2006, Lee 2006b, Hino 2012, Zhu 2008]
- KDM1B; Mus musculus [Ciccone 2009, Gupta 2012]
- KIAA0601; Homo sapiens [Marmorstein 2009]
- LD40310; Drosophila melanogaster [Lloret-Llinares 2008]
- Lid; Drosophila melanogaster [Lan 2008, Lloret-Llinares 2008]
- LSD1; Homo sapiens, Caenorhabditis elegans, Mus musculus, Drosophila melanogaster, Arabidopsis thaliana [Forneris 2005a, Chen 2006, Katz 2009, Reddy 2008, Forneris 2009, Magerl 2009, Chau 2008, Yokoyama 2008, Tsai 2008, Hu 2009, Forneris 2008, Huang 2009a, Sharma 2010, Luka 2011a, Liu 2013, Mosammaparast 2013, Nair 2012, Burg 2016, Amano 2017, Liu 2017, Vyas 2017, Popova 2016, Mimasu 2008b, Janzer 2012, Gaweska 2009]
- LSD1; further papers [Luka 2011b, Marmorstein 2009, Schulte 2009, Huang 2009b, Lan 2008, Brasacchio 2009, Schulz-Fincke 2018, Forneris 2005b, Culhane 2006, Lee 2006b, Liang 2009, Zhu 2008, Huang 2007]
- LSD1 demethylase; Caenorhabditis elegans [Katz 2009]
- LSD1/KDM1; Caenorhabditis elegans [Katz 2009]
- LSD1/KDM1A; Homo sapiens [Mosammaparast 2013]
- LSD2; Mus musculus [Karytinos 2009]
- lysine demethylase 1B; Mus musculus [Ciccone 2009]
- lysine specific demethylase 1; Homo sapiens [Mimasu 2008b, Marmorstein 2009]
- lysine-specific demethylase 1; Mus musculus, Drosophila melanogaster, Homo sapiens [Reddy 2008, Tsai 2008, Forneris 2008, Huang 2009a, Sharma 2010, Amano 2017, Liu 2017, Popova 2016, Janzer 2012, Gaweska 2009, Schulte 2009, Huang 2009b, Zhu 2008, Huang 2007]
- lysine-specific demethylase 1A; Homo sapiens [Burg 2016]
- lysine-specific demethylase 2; Mus musculus [Karytinos 2009]
- lysine-specific demethylase-1; Mus musculus, Homo sapiens [Vyas 2017, Culhane 2006]
- lysine-specific histone demethylase; Arabidopsis thaliana [Spedaletti 2008]
- lysine-specific histone demethylase 1; Homo sapiens [Forneris 2005a]
- lysine-specific histone demethylase 1A; Homo sapiens [Forneris 2005b]
- lysine-specific histone demethylase 1A (UniProt); Homo sapiens [Lee 2006b]
- lysine-specific histone demethylase 1B (UniProt); Mus musculus [Gupta 2012]
- lysinespecific demethylase 1; Mus musculus [Hu 2009]
- SPR-5; Caenorhabditis elegans [Katz 2009, Lan 2008]

References:
[Lee 2006a] Lee, M.G.; Wynder, C.; Schmidt, D.M.; McCafferty, D.G.; Shiekhattar, R. Histone H3 lysine 4 demethylation is a target of nonselective antidepressive medications (2006), Chem. Biol., 13, 563-567.
[Forneris 2005a] Forneris, F.; Binda, C.; Vanoni, M.A.; Mattevi, A.; Battaglioli, E. Histone demethylation catalysed by LSD1 is a flavin-dependent oxidative process (2005), FEBS Lett., 579, 2203-2207.
[Chen 2006] Chen, Y.; Yang, Y.; Wang, F.; Wan, K.; Yamane, K.; Zhang, Y.; Lei, M. Crystal structure of human histone lysine-specific demethylase 1 (LSD1) (2006), Proc. Natl. Acad. Sci. USA, 103, 13956-13961.
[Mimasu 2008a] Mimasu, S.; Sengoku, T.; Fukuzawa, S.; Umehara, T.; Yokoyama, S. Crystal structure of histone demethylase LSD1 and tranylcypromine at 2.25 A (2008), Biochem. Biophys. Res. Commun., 366, 15-22.
[Spedaletti 2008] Spedaletti, V.; Polticelli, F.; Capodaglio, V.; Schinina, M.E.; Stano, P.; Federico, R.; Tavladoraki, P. Characterization of a lysine-specific histone demethylase from Arabidopsis thaliana (2008), Biochemistry, 47, 4936-4947.
[Katz 2009] Katz, D.J.; Edwards, T.M.; Reinke, V.; Kelly, W.G. A C. elegans LSD1 demethylase contributes to germline immortality by reprogramming epigenetic memory (2009), Cell, 137, 308-320.
[Reddy 2008] Reddy, M.A.; Villeneuve, L.M.; Wang, M.; Lanting, L.; Natarajan, R. Role of the lysine-specific demethylase 1 in the proinflammatory phenotype of vascular smooth muscle cells of diabetic mice (2008), Circ. Res., 103, 615-623.
[Forneris 2009] Forneris, F.; Battaglioli, E.; Mattevi, A.; Binda, C. New roles of flavoproteins in molecular cell biology: histone demethylase LSD1 and chromatin (2009), FEBS J., 276, 4304-4312.
[Magerl 2009] Magerl, C.; Ellinger, J.; Braunschweig, T.; Kremmer, E.; Koch, L.K.; Hoeller, T.; Buettner, R.; Luescher, B.; Guetgemann, I. H3K4 dimethylation in hepatocellular carcinoma is rare compared with other hepatobiliary and gastrointestinal carcinomas and correlates with expression of the methylase Ash2 and the demethylase LSD1 (2009), Hum. Pathol., 41, 181-189.
[Karytinos 2009] Karytinos, A.; Forneris, F.; Profumo, A.; Ciossani, G.; Battaglioli, E.; Binda, C.; Mattevi, A. A novel mammalian flavin-dependent histone demethylase (2009), J. Biol. Chem., 284, 17775-17782.
[Chau 2008] Chau, C.M.; Deng, Z.; Kang, H.; Lieberman, P.M. Cell cycle association of the retinoblastoma protein Rb and the histone demethylase LSD1 with the Epstein-Barr virus latency promoter Cp (2008), J. Virol., 82, 3428-3437.
[Yokoyama 2008] Yokoyama, A.; Takezawa, S.; Schuele, R.; Kitagawa, H.; Kato, S. Transrepressive function of TLX requires the histone demethylase LSD1 (2008), Mol. Cell. Biol., 28, 3995-4003.
[Tsai 2008] Tsai, W.W.; Nguyen, T.T.; Shi, Y.; Barton, M.C. p53-targeted LSD1 functions in repression of chromatin structure and transcription in vivo (2008), Mol. Cell. Biol., 28, 5139-5146.
[Ciccone 2009] Ciccone, D.N.; Su, H.; Hevi, S.; Gay, F.; Lei, H.; Bajko, J.; Xu, G.; Li, E.; Chen, T. KDM1B is a histone H3K4 demethylase required to establish maternal genomic imprints (2009), Nature, 461, 415-418.
[Hu 2009] Hu, X.; Li, X.; Valverde, K.; Fu, X.; Noguchi, C.; Qiu, Y.; Huang, S. LSD1-mediated epigenetic modification is required for TAL1 function and hematopoiesis (2009), Proc. Natl. Acad. Sci. USA, 106, 10141-10146.
[Forneris 2008] Forneris, F.; Binda, C.; Battaglioli, E.; Mattevi, A. LSD1: oxidative chemistry for multifaceted functions in chromatin regulation (2008), Trends Biochem. Sci., 33, 181-189.
[Huang 2009a] Huang, Y.; Stewart, T.M.; Wu, Y.; Baylin, S.B.; Marton, L.J.; Perkins, B.; Jones, R.J.; Woster, P.M.; Casero, R.A. Novel oligoamine analogues inhibit lysine-specific demethylase 1 and induce reexpression of epigenetically silenced genes (2009), Clin. Cancer Res., 15, 7217-7228.
[Sharma 2010] Sharma, S.K.; Wu, Y.; Steinbergs, N.; Crowley, M.L.; Hanson, A.S.; Casero, R.A.; Woster, P.M. (Bis)urea and (bis)thiourea inhibitors of lysine-specific demethylase 1 as epigenetic modulators (2010), J. Med. Chem., 53, 5197-5212.
[Luka 2011a] Luka, Z.; Moss, F.; Loukachevitch, L.V.; Bornhop, D.J.; Wagner, C. Histone demethylase LSD1 is a folate-binding protein (2011), Biochemistry, 50, 4750-4756.
[Liu 2013] Liu, L.; Souto, J.; Liao, W.; Jiang, Y.; Li, Y.; Nishinakamura, R.; Huang, S.; Rosengart, T.; Yang, V.; Schuster, M.; Ma, Y.; Yang, J. Histone demethylase LSD1 is involved in SALL4 mediated transcriptional repression in hematopoietic stem cells (2013), J. Biol. Chem., 288, 34719-34728.
[Mosammaparast 2013] Mosammaparast, N.; Kim, H.; Laurent, B.; Zhao, Y.; Lim, H.J.; Majid, M.C.; Dango, S.; Luo, Y.; Hempel, K.; Sowa, M.E.; Gygi, S.P.; Steen, H.; Harper, J.W.; Yankner, B.; Shi, Y. The histone demethylase LSD1/KDM1A promotes the DNA damage response (2013), J. Cell Biol., 203, 457-470.
[Nair 2012] Nair, V.D.; Ge, Y.; Balasubramaniyan, N.; Kim, J.; Okawa, Y.; Chikina, M.; Troyanskaya, O.; Sealfon, S.C. Involvement of histone demethylase LSD1 in short-time-scale gene expression changes during cell cycle progression in embryonic stem cells (2012), Mol. Cell. Biol., 32, 4861-4876.
[Burg 2016] Burg, J.M.; Gonzalez, J.J.; Maksimchuk, K.R.; McCafferty, D.G. Lysine-specific demethylase 1A (KDM1A/LSD1) product recognition and kinetic analysis of full-length histones (2016), Biochemistry, 55, 1652-1662 .
[Amano 2017] Amano, Y.; Kikuchi, M.; Sato, S.; Yokoyama, S.; Umehara, T.; Umezawa, N.; Higuchi, T. Development and crystallographic evaluation of histone H3 peptide with N-terminal serine substitution as a potent inhibitor of lysine-specific demethylase 1 (2017), Bioorg. Med. Chem., 25, 2617-2624 .
[Liu 2017] Liu, Y.W.; Xia, R.; Lu, K.; Xie, M.; Yang, F.; Sun, M.; De, W.; Wang, C.; Ji, G. LincRNAFEZF1-AS1 represses p21 expression to promote gastric cancer proliferation through LSD1-mediated H3K4me2 demethylation (2017), Mol. Cancer, 16, 39 .
[Vyas 2017] Vyas, R.N.; Meredith, D.; Lane, R.P. Lysine-specific demethylase-1 (LSD1) depletion disrupts monogenic and monoallelic odorant receptor (OR) expression in an olfactory neuronal cell line (2017), Mol. Cell. Neurosci., 82, 1-11 .
[Popova 2016] Popova, E.Y.; Pinzon-Guzman, C.; Salzberg, A.C.; Zhang, S.S.; Barnstable, C.J. LSD1-mediated demethylation of H3K4me2 is required for the transition from late progenitor to differentiated mouse rod photoreceptor (2016), Mol. Neurobiol., 53, 4563-4581 .
[Mimasu 2008b] Mimasu, S.; Sengoku, T.; Fukuzawa, S.; Umehara, T.; Yokoyama, S. Crystal structure of histone demethylase LSD1 and tranylcypromine at 2.25 A (2008), Biochem. Biophys. Res. Commun., 366, 15-22 .
[Janzer 2012] Janzer, A.; Lim, S.; Fronhoffs, F.; Niazy, N.; Buettner, R.; Kirfel, J. Lysine-specific demethylase 1 (LSD1) and histone deacetylase 1 (HDAC1) synergistically repress proinflammatory cytokines and classical complement pathway components (2012), Biochem. Biophys. Res. Commun., 421, 665-670 .
[Gaweska 2009] Gaweska, H.; Henderson Pozzi, M.; Schmidt, D.M.; McCafferty, D.G.; Fitzpatrick, P.F. Use of pH and kinetic isotope effects to establish chemistry as rate-limiting in oxidation of a peptide substrate by LSD1 (2009), Biochemistry, 48, 5440-5445 .
[Luka 2011b] Luka, Z.; Moss, F.; Loukachevitch, L.V.; Bornhop, D.J.; Wagner, C. Histone demethylase LSD1 is a folate-binding protein (2011), Biochemistry, 50, 4750-4756 .
[Marmorstein 2009] Marmorstein, R.; Trievel, R.C. Histone modifying enzymes structures, mechanisms, and specificities (2009), Biochim. Biophys. Acta, 1789, 58-68 .
[Gupta 2012] Gupta, J.; Kumar, S.; Li, J.; Krishna Murthy Karuturi, R.; Tikoo, K. Histone H3 lysine 4 monomethylation (H3K4me1) and H3 lysine 9 monomethylation (H3K9me1) distribution and their association in regulating gene expression under hyperglycaemic/hyperinsulinemic conditions in 3T3 cells (2012), Biochimie, 94, 2656-2664 .
[Duan 2018] Duan, Y.; Qin, W.; Suo, F.; Zhai, X.; Guan, Y.; Wang, X.; Zheng, Y.; Liu, H. Design, synthesis and in vitro evaluation of stilbene derivatives as novel LSD1 inhibitors for AML therapy (2018), Bioorg. Med. Chem., 26, 6000-6014 .
[Schulte 2009] Schulte, J.H.; Lim, S.; Schramm, A.; Friedrichs, N.; Koster, J.; Versteeg, R.; Ora, I.; Pajtler, K.; Klein-Hitpass, L.; Kuhfittig-Kulle, S.; Metzger, E.; Schuele, R.; Eggert, A.; Buettner, R.; Kirfel, J. Lysine-specific demethylase 1 is strongly expressed in poorly differentiated neuroblastoma implications for therapy (2009), Cancer Res., 69, 2065-2071 .
[Huang 2009b] Huang, Y.; Stewart, T.M.; Wu, Y.; Baylin, S.B.; Marton, L.J.; Perkins, B.; Jones, R.J.; Woster, P.M.; Casero, R.A. Novel oligoamine analogues inhibit lysine-specific demethylase 1 and induce reexpression of epigenetically silenced genes (2009), Clin. Cancer Res., 15, 7217-7228 .
[Lan 2008] Lan, F.; Nottke, A.C.; Shi, Y. Mechanisms involved in the regulation of histone lysine demethylases (2008), Curr. Opin. Cell Biol., 20, 316-325 .
[Brasacchio 2009] Brasacchio, D.; Okabe, J.; Tikellis, C.; Balcerczyk, A.; George, P.; Baker, E.K.; Calkin, A.C.; Brownlee, M.; Cooper, M.E.; El-Osta, A. Hyperglycemia induces a dynamic cooperativity of histone methylase and demethylase enzymes associated with gene-activating epigenetic marks that coexist on the lysine tail (2009), Diabetes, 58, 1229-1236 .
[Schulz-Fincke 2018] Schulz-Fincke, J.; Hau, M.; Barth, J.; Robaa, D.; Willmann, D.; Kuerner, A.; Haas, J.; Greve, G.; Haydn, T.; Fulda, S.; Luebbert, M.; Luedeke, S.; Berg, T.; Sippl, W.; Schuele, R.; Jung, M. Structure-activity studies on N-substituted tranylcypromine derivatives lead to selective inhibitors of lysine specific demethylase 1 (LSD1) and potent inducers of leukemic cell differentiation (2018), Eur. J. Med. Chem., 144, 52-67 .
[Forneris 2005b] Forneris, F.; Binda, C.; Vanoni, M.A.; Mattevi, A.; Battaglioli, E. Histone demethylation catalysed by LSD1 is a flavin-dependent oxidative process (2005), FEBS Lett., 579, 2203-2207 .
[Culhane 2006] Culhane, J.C.; Szewczuk, L.M.; Liu, X.; Da, G.; Marmorstein, R.; Cole, P.A. A mechanism-based inactivator for histone demethylase LSD1 (2006), J. Am. Chem. Soc., 128, 4536-4537 .
[Lee 2006b] Lee, M.G.; Wynder, C.; Bochar, D.A.; Hakimi, M.A.; Cooch, N.; Shiekhattar, R. Functional interplay between histone demethylase and deacetylase enzymes (2006), Mol. Cell. Biol., 26, 6395-6402 .
[Hino 2012] Hino, S.; Sakamoto, A.; Nagaoka, K.; Anan, K.; Wang, Y.; Mimasu, S.; Umehara, T.; Yokoyama, S.; Kosai, K.; Nakao, M. FAD-dependent lysine-specific demethylase-1 regulates cellular energy expenditure (2012), Nat. Commun., 3, 758 .
[Liang 2009] Liang, Y.; Vogel, J.; Narayanan, A.; Peng, H.; Kristie, T. Inhibition of the histone demethylase LSD1 blocks alpha-herpesvirus lytic replication and reactivation from latency (2009), Nat. Med., 15, 1312-1317 .
[Lloret-Llinares 2008] Lloret-Llinares, M.; Carre, C.; Vaquero, A.; de Olano, N.; Azorin, F. Characterization of Drosophila melanogaster JmjC+N histone demethylases (2008), Nucleic Acids Res., 36, 2852-2863 .
[Zhu 2008] Zhu, Q.; Liu, C.; Ge, Z.; Fang, X.; Zhang, X.; Straat, K.; Bjoerkholm, M.; Xu, D. Lysine-specific demethylase 1 (LSD1) is required for the transcriptional repression of the telomerase reverse transcriptase (hTERT) gene (2008), PLoS ONE, 3, e1446 .
[Kong 2011] Kong, X.; Ouyang, S.; Liang, Z.; Lu, J.; Chen, L.; Shen, B.; Li, D.; Zheng, M.; Li, K.K.; Luo, C.; Jiang, H. Catalytic mechanism investigation of lysine-specific demethylase 1 (LSD1) a computational study (2011), PLoS ONE, 6, e25444 .
[Huang 2007] Huang, Y.; Greene, E.; Murray Stewart, T.; Goodwin, A.C.; Baylin, S.B.; Woster, P.M.; Casero, R.A. Inhibition of lysine-specific demethylase 1 by polyamine analogues results in reexpression of aberrantly silenced genes (2007), Proc. Natl. Acad. Sci. USA, 104, 8023-8028 .